MNXR164204: reaction in the MetaNetX namespace

Reaction: 4,4',6-Tribromo-2,2'-biphenol (MNXM101940) + 4 an oxidized ferredoxin [iron-sulfur] cluster (MNXM178) + bromide (MNXM740736) + 2 H2O (WATER) = 4 a reduced ferredoxin [iron-sulfur] cluster (MNXM169) + 3 H(+) (MNXM1) + 2 2,4-dibromophenol (MNXM34511) + O2 (MNXM735438)
Mass and charge balanced.
EC numbers: 1.14.19.M18

The same reaction in each source database:
- MetaCyc RXN-19098: 2 2,4-dibromophenol + dioxygen + 4 a reduced ferredoxin [iron-sulfur] cluster + 3 H+ => 4',4,6-tribromo-2,2-biphenol + 2 H2O + 4 an oxidized ferredoxin [iron-sulfur] cluster + bromide
